MNXR169415: reaction in the MetaNetX namespace

Reaction: (R)-carnitine (MNXM1105737) [side 1] + an O-acyl-(R)-carnitine (MNXM727535) [side 2] = (R)-carnitine (MNXM1105737) [side 2] + an O-acyl-(R)-carnitine (MNXM727535) [side 1]
Mass and charge balanced. Transport between compartments.
Compounds:
- (R)-carnitine (MNXM1105737; chebi:16347), C7H15NO3, charge 0, SMILES C[N+](C)(C)C[C@H](O)CC(=O)[O-]
- an O-acyl-(R)-carnitine (MNXM727535; chebi:75659), C8H14NO4*, charge 0, SMILES [*]C(=O)O[C@H](CC(=O)[O-])C[N+](C)(C)C

The same reaction in each source database:
- Rhea 49924: an O-acyl-(R)-carnitine(in) + (R)-carnitine(out) = an O-acyl-(R)-carnitine(out) + (R)-carnitine(in)
